MNXR194800: molybdenum cofactor guanylyltransferase

Reaction: MobA-M2 + apoTorA = Enzyme-ligand complex
Not balanced or not checked.
Compounds:
- MobA-M2 (MNXM1137200; sabiorkM:31440)
- apoTorA (MNXM1137206; sabiorkM:31446)
- Enzyme-ligand complex (MNXM162296; sabiorkM:29030)
EC numbers: 2.7.7.77 (molybdenum cofactor guanylyltransferase)

The same reaction in each source database:
- SABIO-RK 15340: MobA-M2 + apoTorA = Enzyme-ligand complex
